Organism: Enterobacteriales
Source: RegPrecise 3
Regulator type: Transcription factor
Regulation mode: repressor
Genomes: Salmonella typhimurium LT2 (12 genes); Yersinia pestis KIM (7 genes); Erwinia carotovora subsp. atroseptica SCRI1043 (5 genes); Photorhabdus luminescens subsp. laumondii TTO1 (5 genes); Klebsiella pneumoniae subsp. pneumoniae MGH 78578 (7 genes); Citrobacter koseri ATCC BAA-895 (11 genes); Serratia proteamaculans 568 (6 genes); Enterobacter sp. 638 (12 genes); Edwardsiella tarda EIB202 (6 genes); Escherichia coli str. K-12 substr. MG1655 (17 genes); Proteus mirabilis HI4320 (6 genes); Erwinia amylovora ATCC 49946 (4 genes)
Most common sites: AACAATGGTTTTACCAATTGG, AATTTTGGTATGACCAATGCA, GAAATTGGTAAGACCAATTGA, GAAATTGGTATTACCAATTGA, AATTTTGGTATGACCAAATAA, TAAATTGGTATTACCAATTGA

Regulated gene orthologs, most conserved first:
- pdhR (Transcriptional repressor for pyruvate dehydrogenase complex, GntR family): 12 of 12 genomes (STM0151, y0766, ECA3790, plu3624, KPN_00117, CKO_03260, Spro_4012, Ent638_0659, ETAE_0658, b0113, PMI2047, EAM_0746)
- aceE (Pyruvate dehydrogenase E1 component (EC 1.2.4.1)): 12 of 12 genomes (STM0152, y0767, ECA3789, plu3623, KPN_00118, CKO_03259, Spro_4011, Ent638_0660, ETAE_0659, b0114, PMI2046, EAM_0747)
- aceF (Dihydrolipoamide acetyltransferase component of pyruvate dehydrogenase complex (EC 2.3.1.12)): 12 of 12 genomes (STM0153, y0768, ECA3788, plu3622, KPN_00119, CKO_03258, Spro_4010, Ent638_0661, ETAE_0660, b0115, PMI2045, EAM_0748)
- lpdA (Dihydrolipoamide dehydrogenase of pyruvate dehydrogenase complex (EC 1.8.1.4) @ Dihydrolipoamide dehydrogenase (EC 1.8.1.4)): 11 of 12 genomes (STM0154, y0769, ECA3787, plu3621, KPN_00120, Spro_4009, Ent638_0662, ETAE_0662, b0116, PMI2044, EAM_0749)
- ndh (NADH dehydrogenase): 8 of 12 genomes (STM1211, y1777, ECA1815, plu2821, KPN_01106, ETAE_2070, b1109, PMI0875)
- hemL (Glutamate-1-semialdehyde aminotransferase (EC 5.4.3.8)): 6 of 12 genomes (STM0202, y0799, KPN_00169, CKO_03214, Ent638_0694, b0154)
- yfiD (stress-induced alternate pyruvate formate-lyase subunit): 4 of 12 genomes (STM2646, KPN_02902, ETAE_2732, b2579)
- cyoA (cytochrome o ubiquinol oxidase subunit II): 2 of 12 genomes (STM0443, b0432)
- cyoB (cytochrome o ubiquinol oxidase subunit I): 2 of 12 genomes (STM0442, b0431)
- cyoC (cytochrome o ubiquinol oxidase subunit III): 2 of 12 genomes (STM0441, b0430)
- cyoD (cytochrome o ubiquinol oxidase subunit IV): 2 of 12 genomes (STM0440, b0429)
- cyoE (protoheme IX farnesyltransferase): 2 of 12 genomes (STM0439, b0428)
- glcD (Glycolate dehydrogenase (EC 1.1.99.14), subunit GlcD): 1 of 12 genomes (b2979)
- glcE (Glycolate dehydrogenase (EC 1.1.99.14), FAD-binding subunit GlcE): 1 of 12 genomes (b4468)
- glcF (Glycolate dehydrogenase (EC 1.1.99.14), iron-sulfur subunit GlcF): 1 of 12 genomes (b4467)
- glcG (Hypothetical protein GlcG in glycolate utilization operon): 1 of 12 genomes (b2977)
- glcB (Malate synthase G (EC 2.3.3.9)): 1 of 12 genomes (b2976)
- grcA (stress-induced alternate pyruvate formate-lyase subunit): 1 of 12 genomes (PMI1898)

Regulog: PdhR - Enterobacteriales
Biological process: Pyruvate metabolism
Effector: Pyruvate
Regulator family: GntR/Others
